SEED subsystem: Mercuric reductase

Mercuric reductase is a broadly distributed system ('mer'), which plays an important role in mercury detoxification and biogeochemistry.MerA during exposure to non-inhibitory Zn2+ levels indicates that merA is an excellent early warning signal for Zn2+ inhibition.

Mercuric reductase belongs to the ubiquitous family of pyridine nucleotide-disulphide oxidoreductases, which also includes glutathione reductase, trypanothione reductase, lipoamide dehydrogenase, thioredoxin reductase, alkyl hydroperoxide reductase (Fox and Walsh, 1983). Members of this family, the functions of which are still unclear, are currently annotated in SEED as: "PF00070 family, FAD-dependent NAD(P)-disulphide oxidoreductase" (this Role is also included in this SS as auxiliary). Please, NOTE, that mercury reduction has been demonstrated experimentally for very few members of this family, for example:
- fig|228410.1.peg.812 in Nitrosomonas europaea ATCC 19718 (PubMed:18949750)
- fig|262724.1.peg.787 in Thermus thermophilus HB27 (Wang et al., 2009)
- fig|216594.1.peg.3936 in Mycobacterium marinum M (Schué et al., 2009)

In all other organisms the presence/absence of Mercury reductase outside a mercury-resistance operon is merely a guess, and over- and under- annotations are very likely.

References:

Wang Y, Freedman Z, Lu-Irving P, Kaletsky R, Barkay T.
An initial characterization of the mercury resistance (mer) system of the thermophilic bacterium Thermus thermophilus HB27.
FEMS Microbiol Ecol. 2009 Jan;67(1):118-29.

Radniecki TS, Semprini L, Dolan ME.
Expression of merA, amoA and hao in continuously cultured Nitrosomonas europaea cells exposed to zinc chloride additions.
Biotechnol Bioeng. 2009 Feb 1;102(2):546-53.

Schué M, Dover LG, Besra GS, Parkhill J, Brown NL.
Sequence and analysis of a plasmid-encoded mercury resistance operon from Mycobacterium marinum identifies MerH, a new mercuric ion transporter.
J Bacteriol. 2009 Jan;191(1):439-44. Epub 2008 Oct 17.

Fox B.S., Walsh C.T. 1983. Mercuric reductase: homology to glutathione reductase and lipoamide dehydrogenase. Iodoacetamide alkylation and sequence of the active site peptide. Biochemistry 22:4082-4088. PubMed: 6412751